Proposed signaling pathway activated by oxidative stress in NHEKs
The glycoprotein GPNMB protects against oxidative stress through enhanced PI3K/AKT signaling in epidermal keratinocytes. Natsuki Nishida, et al. J Biol Chem. 2025 Mar;301(3). PMC11930081, F8

Proposed signaling pathway activated by oxidative stress in NHEKs. Molecules enclosed in ovals indicate those described in this study. H2O2-induced ROS stimulates an increase in intracellular Ca2+ following the autophosphorylation of PYK2, resulting in PI3K phosphorylation. Alternatively, DKK1 can bind to CKAP4 and activate the PI3K/AKT pathway. Thus, AKT is fully activated through phosphorylation by both PDK-1 and mTORC2, which in turn activates mTORC1 to promote survival in cells and reduces ROS levels via p65 phosphorylation. H2O2 activates the RAS/RAF/MEK pathway to phosphorylate ERK via transactivation of EGFR. ASK2 is involved in the phosphorylation of JNK and p38, which is regulated by the available amounts of TXN and TXNIP. ROS and TXNIP increase free ASK2 levels from the ASK2/TXN complex by TXN oxidation and trapping TXN in a TXN/TXNIP complex, respectively. ROS activates the WNT/β-catenin pathway by releasing free DVL from the DVL/NRX complex through NRX oxidation. Additionally, TXNIP suppresses WNT/β-catenin signaling, which increases DKK1 production via the β-catenin/FOXM1 pathway. EGFR, EGF receptor; DVL, disheveled segment polarity protein; NRX, nucleoredoxin; mTORC, mammalian target of rapamycin complex; PDK1, 3-phosphoinositide-dependent protein kinase-1; PYK2, proline-rich tyrosine kinase 2

Text mining of the figure suggests these Homo sapiens genes: TXN, TXNIP, EGFR, CKAP4, FOXM1, PDK1, DKK1
